Ligand: 9-OH-risperidone
Type: synthetic organic

Targets:
- 5-HT1A receptor [HTR1A] (antagonist; pKi 6.2; human; PMID 8935801)
- 5-HT1B receptor [HTR1B] (antagonist; pKi 6.8; human; PMID 8935801)
- 5-HT1D receptor [HTR1D] (antagonist; pKi 7.9; human; PMID 8935801)
- 5-ht1e receptor [HTR1E] (antagonist; pKi 6.0; human; PMID 8935801)
- 5-HT2A receptor [HTR2A] (antagonist; pKi 9.0; human; PMID 8935801)
- H1 receptor [HRH1] (antagonist; pKi 7.5; human; PMID 8935801)